Pathway: L-methionine biosynthesis via de novo pathway
Organism: Saccharomyces cerevisiae (strain ATCC 204508 / S288c) (Baker's yeast)

Class: Amino-acid biosynthesis

Sub-pathway: L-cystathionine from O-succinyl-L-homoserine
Step 1 of 1: Cystathionine gamma-synthase, gene STR2 (YJR130C), UniProt P47164, EC 2.5.1.48
  O-succinyl-L-homoserine + L-cysteine = L,L-cystathionine + succinate + H(+) [RHEA:20397] PMID:10821189
  Cofactors: pyridoxal 5'-phosphate
  Location: Cytoplasm. Nucleus
  Function: Catalyzes the formation of L-cystathionine from O-succinyl-L-homoserine (OSHS) and L-cysteine, via a gamma-replacement reaction. In the absence of thiol, catalyzes gamma-elimination to form 2-oxobutanoate, succinate and ammonia.
  Evidence for the pathway: curator inference (PMID:10821189)
Step 1 of 1: Putative cystathionine gamma-synthase YML082W, gene YML082W, UniProt Q04533, EC 2.5.1.48
  O-succinyl-L-homoserine + L-cysteine = L,L-cystathionine + succinate + H(+) [RHEA:20397]
  Cofactors: pyridoxal 5'-phosphate

Sub-pathway: L-homocysteine from L-cystathionine
Step 1 of 1: Putative cystathionine beta-lyase, gene IRC7 (YFR055W), UniProt P43623, EC 4.4.1.13
  L,L-cystathionine + H2O = L-homocysteine + pyruvate + NH4(+) [RHEA:13965]
  an S-substituted L-cysteine + H2O = a thiol + pyruvate + NH4(+) [RHEA:18121]
  Cofactors: pyridoxal 5'-phosphate
Step 1 of 1: Cystathionine beta-lyase, gene STR3 (YGL184C), UniProt P53101, EC 4.4.1.13
  L,L-cystathionine + H2O = L-homocysteine + pyruvate + NH4(+) [RHEA:13965]
  an S-substituted L-cysteine + H2O = a thiol + pyruvate + NH4(+) [RHEA:18121]
  Cofactors: pyridoxal 5'-phosphate
  Location: Cytoplasm. Nucleus

Sub-pathway: L-homoserine from L-aspartate
Step 1 of 3: Aspartokinase, gene HOM3 (YER052C), UniProt P10869, EC 2.7.2.4
  L-aspartate + ATP => 4-phospho-L-aspartate + ADP [RHEA:23776] PMID:10509015, PMID:14623312, PMID:15358146, PMID:9315655
  Regulation: Allosterically inhibited by threonine.
  Evidence for the pathway: experimental (PMID:10509015, PMID:14623312, PMID:15358146, PMID:9315655)
Step 2 of 3: Aspartate-semialdehyde dehydrogenase, gene HOM2 (YDR158W), UniProt P13663, EC 1.2.1.11
  4-phospho-L-aspartate + NADPH + H(+) => L-aspartate 4-semialdehyde + phosphate + NADP(+) [RHEA:24284] PMID:4145650
  Location: Cytoplasm, cytosol. Nucleus
  Evidence for the pathway: experimental (PMID:4145650)
Step 3 of 3: Homoserine dehydrogenase, gene HOM6 (YJR139C), UniProt P31116, EC 1.1.1.3
  L-aspartate 4-semialdehyde + NADPH + H(+) => L-homoserine + NADP(+) [RHEA:15761] PMID:11341914
  L-aspartate 4-semialdehyde + NADH + H(+) => L-homoserine + NAD(+) [RHEA:15757] PMID:11341914
  Cofactors: a metal cation
  Function: Catalyzes the conversion of L-aspartate-beta-semialdehyde (L-Asa) to L-homoserine (L-Hse), the third step in the biosynthesis of amino acids that derive from aspartate (the aspartate family of amino acids), including methionine and threonine, the latter of which is a precursor to isoleucine; production of homoserine leads to a branch-point in the pathway as it can either be O-phosphorylated for processing to threonine, or O-acylated for processing to methionine.
  Evidence for the pathway: curator inference (PMID:11341914)

Sub-pathway: O-acetyl-L-homoserine from L-homoserine
Step 1 of 1: Homoserine O-acetyltransferase, gene MET2 (YNL277W), UniProt P08465, EC 2.3.1.31
  L-homoserine + acetyl-CoA => O-acetyl-L-homoserine + CoA [RHEA:13701]
  Location: Cytoplasm
  Evidence for the pathway: by similarity

Sub-pathway: L-homocysteine from O-acetyl-L-homoserine
Member: Homocysteine/cysteine synthase, gene HSU1 (YLL058W), UniProt Q12198, EC 2.5.1.47, 2.5.1.49
  O-acetyl-L-homoserine + methanethiol = L-methionine + acetate + H(+) [RHEA:10048]
  O-acetyl-L-homoserine + hydrogen sulfide = L-homocysteine + acetate [RHEA:27822] PMID:36379252, PMID:36455053
  O-acetyl-L-serine + hydrogen sulfide = L-cysteine + acetate [RHEA:14829] PMID:36455053
  Cofactors: pyridoxal 5'-phosphate
  Location: Cytoplasm
  Evidence for the pathway: curator inference (PMID:36379252, PMID:36455053)
Member: Homocysteine/cysteine synthase, gene MET17 (YLR303W), UniProt P06106, EC 2.5.1.47, 2.5.1.49
  O-acetyl-L-homoserine + methanethiol = L-methionine + acetate + H(+) [RHEA:10048] PMID:4609980, PMID:4947307, PMID:7765825, PMID:795806
  O-acetyl-L-homoserine + hydrogen sulfide = L-homocysteine + acetate [RHEA:27822] PMID:36379252, PMID:36455053
  O-acetyl-L-serine + hydrogen sulfide = L-cysteine + acetate [RHEA:14829] PMID:4609980, PMID:7765825, PMID:795806
  Cofactors: pyridoxal 5'-phosphate
  Location: Cytoplasm
  Function: Catalyzes the conversion of O-acetyl-L-homoserine (OAH) into homocysteine in the methionine biosynthesis pathway (PubMed:36379252, PubMed:36455053, PubMed:4609980, PubMed:7765825, PubMed:795806). Required to efficiently reduce toxic levels of hydrogen sulfide generated when the sulfate assimilation pathway (SAP) is active (PubMed:36379252, PubMed:36455053). Also catalyzes the conversion of O-acetylserine (OAS) into cysteine, the last step in the cysteine biosynthesis pathway (PubMed:36455053, PubMed:4609980, PubMed:7765825, PubMed:795806). However, it seems that in S.cerevisiae cysteine biosynthesis occurs exclusively through the cystathionine pathway and not via direct incorporation of sulfur into OAS (PubMed:1732168). It therefore has no metabolic role in cysteine biosynthesis and may only have a regulatory role controlling OAS levels (PubMed:12586406).
  Evidence for the pathway: curator inference (PMID:12586406, PMID:1732168)

Sub-pathway: L-methionine from L-homocysteine (MetE route)
Step 1 of 1: 5-methyltetrahydropteroyltriglutamate--homocysteine methyltransferase, gene MET6 (YER091C), UniProt P05694, EC 2.1.1.14
  5-methyltetrahydropteroyltri-L-glutamate + L-homocysteine = tetrahydropteroyltri-L-glutamate + L-methionine [RHEA:21196]
  Cofactors: Zn(2+)
